dimethylglycine
Salmo salar, Comparative Toxicogenomics Database, MeSH C025138

Effects on cell and tissue processes:
- [Dichlorodiphenyl Dichloroethylene affects regulation of cellular amino acid metabolic process] which results in increased abundance of dimethylglycine, in Hepatocytes, Cells, Cultured (PMID 29148584)
